Trifluoperazine
Bos taurus, Comparative Toxicogenomics Database, MeSH D014268

Trifluoperazine binds to protein:
- CALM3 (PMID 18459732)

Interactions in context:
- Trifluoperazine binds to and results in decreased activity of CALM3 protein (PMID 10731425)
